Adaptor complex AP-3
Organism: Schizosaccharomyces pombe 972h-
Complex Portal accession: CPX-26627

Adaptor complex that orchestrates the formation of membrane coats that mediate cargo selection and vesicle budding, for example by linking clathrin to the membrane surface of trans-Golgi network vesicles. AP-3 is associated with endosomes and, to a less extent, the trans-Golgi network and appears to function independently of clathrin. Drosophila AP-3 genes were first linked to defects in the biogenesis of visual pigment granules.

Gene Ontology: vesicle-mediated transport (GO:0016192); cargo adaptor activity (GO:0140312); AP-3 adaptor complex (GO:0030123)

Components:
1. apl6 (AP-3 complex subunit beta, UniProt O13939)
2. apm3 (AP-3 complex subunit mu, UniProt O94669)
3. aps3 (AP-3 complex subunit sigma, UniProt Q09905)
4. apl5 (AP-3 complex subunit delta, UniProt Q9UTL8)

Evidence: biological system reconstruction evidence based on inference from background scientific knowledge used in manual assertion (ECO:0005547)
References: PMID 14745133